Mucopolysaccharidosis-plus syndrome
KEGG disease H02205
Category: Inherited metabolic disorder

Mucopolysaccharidosis-plus syndrome is a new type of mucopolysaccharidosis (MPS) that is not caused by deficiency of lysosomal enzyme. Patients show typical manifestations of MPS, and extremely high levels of plasma heparan sulphate. Additionally, most patients develop heart, kidney, and hematopoietic disorders. It has been suggested that mutations in the VPS33A gene might be responsible for this disease. VPS33A plays a role in the vesicular transport system.

Genes:
  VPS33A (VPS33A core subunit of CORVET and HOPS complexes)

Classification:
  Human diseases in ICD-11 classification > 05 Endocrine, nutritional or metabolic diseases > Metabolic disorders > Inborn errors of metabolism > 5C56  Lysosomal diseases

Cross-references:
  ICD-11: 5C56.3Y
  OMIM: 617303

References:
  Kondo H et al. Mutation in VPS33A affects metabolism of glycosaminoglycans: a new type of mucopolysaccharidosis with severe systemic symptoms. Hum Mol Genet 26:173-183 (2017) doi:10.1093/hmg/ddw377
  Dursun A et al. A probable new syndrome with the storage disease phenotype caused by the VPS33A gene mutation. Clin Dysmorphol 26:1-12 (2017) doi:10.1097/MCD.0000000000000149
